Curated chemical-gene interactions, Comparative Toxicogenomics Database
Organism: Homo sapiens

The compound results in decreased expression of protein:
- CCL2, CCL4, CCL5, CXCL8, VEGFA (PMID 20116850)

The compound results in decreased expression of protein modified form:
- IL6R (PMID 20116850)

Interactions in context:
- the compound inhibits the reaction [TARDBP protein binds to TARDBP protein] (PMID 23891805)

Compound: lanatoside C (MeSH C018548)
